Relations of Homo sapiens RAB1A in Comparative Toxicogenomics Database, through Pathway Commons
Gene-to-gene relations here were derived automatically, often by joining two papers through a shared chemical. They need not mean that one gene acts on the other.

RAB1A has its expression controlled by NAT10 [PMID 35877022].
RAB1A has its state changed by ABCB1 [PMID 25728017, 28903495]; ALAD [PMID 16341691, 19515364, 20510440, 28903495, 30025905, 30081045]; ALDH2 [PMID 28212632, 28903495]; BACH1 [PMID 28903495, 36096218]; CXCL8 [PMID 25435355, 28238931]; GCLM [PMID 25728017, 28903495]; GSTT1 [PMID 25728017, 28903495]; HECTD4 [PMID 28212632, 28903495]; HSPA1A [PMID 25435355, 31730894]; MT2A [PMID 22005883, 28903495]; MYL2 [PMID 28212632, 28903495]; SLC11A2 [PMID 25483413, 28903495]; SLC4A7 [PMID 17687451, 28903495]; STIM1 [PMID 24953315, 28903495]; TRPC1 [PMID 24953315, 28903495]; VDR [PMID 19515364, 20692022, 23433214, 28903495].
RAB1A is affected by (-)-epigallocatechin 3-gallate [PMID 22079256]; Arsenic Trioxide [PMID 20458559]; Bisphenol B [PMID 34186270]; FR900359 [PMID 37730182]; Lactic Acid [PMID 30851411]; Resveratrol [PMID 23557933]; all-trans-retinoic acid [PMID 15498508, 33167477]; aristolochic acid A [PMID 33212167]; benzo[a]pyrene [PMID 20064835, 25435355]; benzo[a]pyrene diol epoxide I [PMID 20018196]; bisphenol A [PMID 21786754, 30903817, 31675489, 34186270]; caffeine [PMID 35688186]; cobalt dichloride [PMID 19376846]; copper(II) sulfate [PMID 19549813]; cyclosporin A [PMID 20106945]; diazinon [PMID 22964155]; dicrotophos [PMID 28302478]; diuron [PMID 35967413]; formaldehyde [PMID 23649840]; graphite [PMID 22157353]; hydralazine [PMID 17183730]; ivermectin [PMID 32959892]; lead(0) [PMID 28903495]; levonorgestrel [PMID 19074003]; paracetamol [PMID 21420995].
RAB1A is affected by piroxicam [PMID 21858171]; potassium chromate [PMID 22079256]; ribonucleotide; rotenone [PMID 33512557]; tamibarotene [PMID 15498508]; testosterone undecanoate [PMID 19074003]; valproic acid [PMID 17183730, 17292431, 23179753, 25979313, 27188386].